Reaction: H(+) (MNXM1) [side 1] + ADP (MNXM40333) [side 1] + carnosine (MNXM726951) [side 1] + phosphate (MNXM9) [side 1] = ATP (MNXM3) [side 1] + carnosine (MNXM726951) [side 2] + H2O (WATER) [side 1]
Mass and charge balanced. Transport between compartments.
Compounds:
- H(+) (MNXM1; mnx:PROTON), H, charge 1, SMILES [H+]
- ADP (MNXM40333; chebi:456216), C10H12N5O10P2, charge -3, SMILES NC1=NC=NC2=C1N=CN2[C@@H]1O[C@H](COP(=O)([O-])OP(=O)([O-])[O-])[C@@H](O)[C@H]1O
- carnosine (MNXM726951; chebi:57485), C9H14N4O3, charge 0, SMILES [NH3+]CCC(=O)N[C@@H](CC1=CNC=N1)C(=O)[O-]
- phosphate (MNXM9; chebi:43474), HO4P, charge -2, SMILES [H]OP(=O)([O-])[O-]
- ATP (MNXM3; chebi:30616), C10H12N5O13P3, charge -4, SMILES NC1=NC=NC2=C1N=CN2[C@@H]1O[C@H](COP(=O)([O-])OP(=O)([O-])OP(=O)([O-])[O-])[C@@H](O)[C@H]1O
- H2O (WATER; mnx:WATER), H2O, charge 0, SMILES [H]O[H]

The same reaction in each source database:
- BiGG: ADP C10H12N5O10P2 [cytosol] + H+ [cytosol] + Phosphate [cytosol] + L-Carnosine [cytosol] = ATP C10H12N5O13P3 [cytosol] + H2O H2O [cytosol] + L-Carnosine [periplasm]
- ModelSEED: H2O [inside] + ATP [inside] + Carnosine [outside] = ADP [inside] + Phosphate [inside] + H+ [inside] + Carnosine [inside]
- VMH: Water [cytosol] + ATP [cytosol] + L-alanyl-L-histidine [extracellular] => h [cytosol] + ADP [cytosol] + hydrogenphosphate [cytosol] + L-alanyl-L-histidine [cytosol]
- VMH: Water [cytosol] + ATP [cytosol] + L-alanyl-L-histidine [periplasm] => h [cytosol] + ADP [cytosol] + hydrogenphosphate [cytosol] + L-alanyl-L-histidine [cytosol]

Names: Carnosine transport via ABC system periplasm; oligopeptide-transporting ATPase; 3.6.3.23-RXN.ce.metaexp.CARNOSINE_CARNOSINE; ATP phosphohydrolase (oligopeptide-importing); oligopeptide permease
EC numbers: 3.6.3.23 (Transferred entry: 7.4.2.6)
Source identifiers: BiGG CARNabcpp, ModelSEED rxn18588, VMH ALAHISabc, VMH ALAHISabcpp
MetaNetX MNXR155042
